pathway: Various types of N-glycan biosynthesis

ModelSEED model template for human. Each reaction is followed by the functional roles that bring it into a model.

UDP-xylose + (GlcNAc)4(Man)3(Asn)1 <=> UDP + (GlcNAc)4(Man)3(Xyl)1(Asn)1 (rxn31714; gapfilling)